Signalling family: MAG signalling
Organism: Mus musculus
Source: CellChatDB v2

Ligand -> receptor pairs (+ joins subunits):
Mag -> Mag (cell-cell contact; KEGG: mmu04514)

Ligand-side genes: Mag (Myelin-associated glycoprotein)
Receptor genes: Mag (Myelin-associated glycoprotein)